Possible Homo sapiens genes, matched automatically to the figure's text: DECR1, MT1A, NTRK1, NOS3, ENO4

Caption: All components of the vascular wall including endothelial cells produce ROS from endogenous sources. Enzymatic sources include the NADPH oxydase complexes, lipoxygenases, xanthine oxidase, uncoupled eNOS, uncoupled mitochondrial electron transport. They are also exposed to exogenous sources of ROS generated by drugs, ionizing radiation, ischemia/reoxygenation, shear stress and circulating cells including neutrophils and cancer cells.
Paper: The p38 pathway, a major pleiotropic cascade that transduces stress and metastatic signals in endothelial cells. Isabelle Corre, et al. Oncotarget. 2017 Aug 15;8(33):55684-55714. PMC5589692, F3
Pathway figure: The p38 pathway, a major pleiotropic cascade that transduces stress and metastatic signals in endothelial cells
